Schematic model of morphogenic gradients controlling striatal development and involved in abnormal neurogenesis in Rarb−/− mice
Retinoic Acid Receptor β Controls Development of Striatonigral Projection Neurons through FGF-Dependent and Meis1-Dependent Mechanisms. Monika Rataj-Baniowska, et al. J Neurosci. 2015 Oct 28;35(43):14467-14475. PMC6605468, Figure 5

Schematic model of morphogenic gradients controlling striatal development and involved in abnormal neurogenesis in Rarb−/− mice. Top, Developing LGE is represented in blue. A gradient of RA activity, generated through combined ligand (Raldh3-dependent) and receptor (RARα and RARβ in SVZ, RARβ in MZ) distributions, is presumably highest in the SVZ. By activating Fgf3 expression, this would allow FGF signaling to be transduced by FGF receptors (FGFR) mainly present in the VZ. Bottom, Neurogenesis in WT mice (black arrows) involves progressive neural specification of stem cells (circle) and cell divisions of neural progenitors (crossed circles). In Rarb−/− mice, a subpopulation of progenitor cells prematurely expresses Meis1 in the VZ and SVZ regions, leading to premature differentiation of striatonigral neurons and thus impoverishment of the pool of striatonigral progenitors that normally undergo differentiation through a Foxp1-dependent and Ikzf1-dependent pathway.

Automatic matches of the figure's words to Homo sapiens gene names (unchecked): FGF3, RARB, RARA, ASCL1, MEIS1, DRD1
